LPS lipid A biosynthesis in Streptococcus thermophilus (strain ATCC BAA-491 / LMD-9)

Class: Bacterial outer membrane biogenesis

Member: Bifunctional protein GlmU, gene glmU (STER_0603), UniProt Q03LQ1, EC 2.7.7.23, 2.3.1.157
  alpha-D-glucosamine 1-phosphate + acetyl-CoA = N-acetyl-alpha-D-glucosamine 1-phosphate + CoA + H(+) [RHEA:13725]
  N-acetyl-alpha-D-glucosamine 1-phosphate + UTP + H(+) = UDP-N-acetyl-alpha-D-glucosamine + diphosphate [RHEA:13509]
  Cofactors: Mg(2+)
  Location: Cytoplasm
  Evidence for the pathway: by sequence model
